# KAT6A (lysine acetyltransferase 6A)

Organism: Homo sapiens
Source: CollecTRI2
Regulator class: DNA-binding transcription factor
Content: signed links from curated resources and from text mining of abstracts (ExTRI2); counts in brackets are statements of an increase or a decrease

Activated targets (33):
- AKT1 (AKT serine/threonine kinase 1): ExTRI2; PMID 30616103
- BCL6 (BCL6 transcription repressor): ExTRI2; PMID 24979783
- CCL3 (C-C motif chemokine ligand 3): ExTRI2, SIGNOR, GEREDB (5 up, 0 down); PMID 12771199
- CD8A (CD8 subunit alpha): ExTRI2 (3 up, 0 down); PMID 27653692
- CDKN1A (cyclin dependent kinase inhibitor 1A): ExTRI2; PMID 23431171
- CXCL8 (C-X-C motif chemokine ligand 8): GEREDB; PMID 17920756
- DLX1 (distal-less homeobox 1): ExTRI2; PMID 31340933
- DMP1 (dentin matrix acidic phosphoprotein 1): ExTRI2; PMID 26124283
- DSPP (dentin sialophosphoprotein): ExTRI2; PMID 26124283
- E2F2 (E2F transcription factor 2): ExTRI2; PMID 34285329, 25772242
- ESR1 (estrogen receptor 1): ExTRI2 (3 up, 0 down); PMID 27893709
- EZH2 (enhancer of zeste 2 polycomb repressive complex 2 subunit): ExTRI2; PMID 25772242, 34285329
- GSTP1 (glutathione S-transferase pi 1): ExTRI2, GEREDB (4 up, 0 down); PMID 17083329
- HOXA10 (homeobox A10): ExTRI2; PMID 16849538
- HOXA9 (homeobox A9): ExTRI2, TRRUST (7 up, 0 down); PMID 22713874, 23994619, 35947126, 27258906, 16849538
- IL1B (interleukin 1 beta): ExTRI2; PMID 34459452
- IL6 (interleukin 6): ExTRI2; PMID 34459452
- MAFK (MAF bZIP transcription factor K): ExTRI2; PMID 17083329
- MEIS1 (Meis homeobox 1): ExTRI2 (3 up, 0 down); PMID 35947126, 25605372, 16849538
- NFE2L2 (NFE2 like bZIP transcription factor 2): ExTRI2; PMID 17083329
- OLIG2 (oligodendrocyte transcription factor 2): ExTRI2; PMID 28925404
- PCNA (proliferating cell nuclear antigen): ExTRI2; PMID 34459452
- PIK3CA (phosphatidylinositol-4,5-bisphosphate 3-kinase catalytic subunit alpha): ExTRI2 (2 up, 0 down); PMID 29021135
- POU5F1 (POU class 5 homeobox 1): ExTRI2; PMID 28925404
- PRL (prolactin): ExTRI2; PMID 16849538
- RET (ret proto-oncogene): ExTRI2; PMID 16849538
- RUNX1 (RUNX family transcription factor 1): ExTRI2, GEREDB (3 up, 0 down); PMID 16702405, 16613851
- RUNX2 (RUNX family transcription factor 2): GOA; PMID 11965546
- SMARCA2 (SWI/SNF related BAF chromatin remodeling complex subunit ATPase 2): ExTRI2; PMID 23524580
- TBX1 (T-box transcription factor 1): ExTRI2 (5 up, 0 down); PMID 25912687, 22921202
- TBX5 (T-box transcription factor 5): ExTRI2 (3 up, 0 down); PMID 25912687
- TNF (tumor necrosis factor): ExTRI2; PMID 34459452
- YAP1 (Yes1 associated transcriptional regulator): ExTRI2 (2 up, 0 down); PMID 34808502, 32677374

Repressed targets (5):
- ATM (ATM serine/threonine kinase): ExTRI2; PMID 27974220
- CDKN2A (cyclin dependent kinase inhibitor 2A): ExTRI2 (0 up, 9 down); PMID 24307508, 26854485, 30069049, 36400926
- IL10 (interleukin 10): ExTRI2; PMID 34459452
- MIR223 (microRNA 223): ExTRI2; PMID 30616103, 24333181
- TGFB1 (transforming growth factor beta 1): ExTRI2; PMID 34459452

Targets with no sign in the literature, given a positive sign by the database's default rules (17):
- MELK (maternal embryonic leucine zipper kinase): ExTRI2; PMID 25772242
- MYB (MYB proto-oncogene, transcription factor): ExTRI2; PMID 18818702
- NCOA2 (nuclear receptor coactivator 2): ExTRI2; PMID 37505185, 32884529
- OPN1SW (opsin 1, short wave sensitive): ExTRI2; PMID 32884529
- EP300 (EP300 lysine acetyltransferase): ExTRI2; PMID 32884529, 37505185
- NCOA3 (nuclear receptor coactivator 3): ExTRI2; PMID 37505185
- IHH (Indian hedgehog signaling molecule): ExTRI2; PMID 36868238
- CDC6 (cell division cycle 6): ExTRI2; PMID 25772242
- LEUTX (leucine twenty homeobox): ExTRI2; PMID 37505185
- CTNNB1 (catenin beta 1): ExTRI2; PMID 33995658
- SOX2 (SRY-box transcription factor 2): ExTRI2; PMID 35332266
- TP53 (tumor protein p53): ExTRI2; PMID 16626284
- SMAD3 (SMAD family member 3): ExTRI2; PMID 34392614
- ITGAV (integrin subunit alpha V): ExTRI2; PMID 29453316
- ASXL2 (ASXL transcriptional regulator 2): ExTRI2; PMID 37505185
- DLX5 (distal-less homeobox 5): ExTRI2; PMID 31340933
- CD4 (CD4 molecule): ExTRI2; PMID 18818702
